EC 3.4.22.B68: EhCP4 proteinase (BRENDA)
Reaction: unique preference for valine and isoleucine at P2 and broader specificities at the P1 and P3 positions, while proline at P4 is relatively selective
Class: Hydrolases > Acting on peptide bonds (peptidases) > Cysteine endopeptidases
Synonyms: CP4, cysteine proteinase 4

Protein:
- EHI_050570 (C4LTT0); Entamoeba histolytica, Entamoeba histolytica HM1-IMSS [He 2010]

Natural substrates and products:
- complement component C3 + H2O -> ? (product: the primary product is a fragment of 70000 Da, a size similar to that of complement component C3b which is further proteolytically degraded by CP4); Entamoeba histolytica, Entamoeba histolytica HM1-IMSS [He 2010]
- immunglobulin A + H2O -> ?; Entamoeba histolytica [He 2010]
- immunglobulin G + H2O -> ?; Entamoeba histolytica [He 2010]
- Laminin-1 + H2O -> ?; Entamoeba histolytica, Entamoeba histolytica HM1-IMSS [He 2010]
- pro-interleukin-18 + H2O -> ?; Entamoeba histolytica [He 2010]
- villin-1 + H2O -> ?; Entamoeba histolytica [He 2010]

Substrates and products:
- recombinant CP4 does not cleave benzyloxycarbonyl-RR-7-amido-4-methylcoumarin or benzyloxycarbonyl-FR-7-amido-4-methylcoumarin; Entamoeba histolytica, Entamoeba histolytica HM1-IMSS [He 2010]
- benzyloxycarbonyl-VVR-7-amido-4-methylcoumarin + H2O -> benzyloxycarbonyl-VVR + 7-amino-4-methylcoumarin; Entamoeba histolytica [He 2010]
- Protein + H2O -> ? (CP4 displays a unique preference for valine and isoleucine at P2 (Val > Ile) and broader specificities at the P1 and P3 positions, while at P4 proline is relatively selective); Entamoeba histolytica, Entamoeba histolytica HM1-IMSS [He 2010]
- succinyl-LLVY-7-amido-4-methylcoumarin + H2O -> succinyl-LLVY + 7-amino-4-methylcoumarin; Entamoeba histolytica, Entamoeba histolytica HM1-IMSS [He 2010]

Inhibitors (-):
- WRR605 (CP4-specific inhibitor, synthesized based on the substrate specificity of CP4, inhibits the recombinant enzyme in vitro); Entamoeba histolytica [He 2010]

Ki:
- 0.00967 mM for WRR605 (apparent value, pH 7.0, at 37°C); Entamoeba histolytica [He 2010]

KM:
- 0.03 mM for benzyloxycarbonyl-VVR-7-amido-4-methylcoumarin (recombinant enzyme, at pH 7.0, 37°C); Entamoeba histolytica [He 2010]
- 0.031 mM for succinyl-LLVY-7-amido-4-methylcoumarin (recombinant enzyme, at pH 7.0, 37°C); Entamoeba histolytica [He 2010]
- 0.046 mM for benzyloxycarbonyl-VVR-7-amido-4-methylcoumarin (recombinant enzyme, at pH 8.0, 37°C); Entamoeba histolytica [He 2010]
- 0.078 mM for benzyloxycarbonyl-VVR-7-amido-4-methylcoumarin (recombinant enzyme, at pH 4.0, 37°C); Entamoeba histolytica [He 2010]

Expression:
- up-regulated (co-culture of Entamoeba histolytica trophozoites with mucin-producing T84 cells increases ehcp4 expression up to 6fold); Entamoeba histolytica [He 2010]

Localisation:
- cytoplasm; Entamoeba histolytica [He 2010]
- endoplasmic reticulum (from perinuclear region); Entamoeba histolytica [He 2010]
- nucleus; Entamoeba histolytica [He 2010]

Source tissue:
- trophozoite; Entamoeba histolytica [He 2010]

Molecular weight:
- 23000 Da (calculated molecular mass of the mature enzyme); Entamoeba histolytica [He 2010]
- 26000 Da (active recombinant CP4, SDS-PAGE); Entamoeba histolytica [He 2010]

pH optimum:
- 7 (the optimum for substrate cleavage is at pH 7.0); Entamoeba histolytica [He 2010]

pH stability:
- 3-4 (recombinant CP4 is efficiently autoactivated at pH 3.0-4.0 with 5 mM dithiothreitol, mature recombinant CP4 is unstable at acid pH and undergoes further degradation); Entamoeba histolytica [He 2010]

Cloning:
- expressed in Escherichia coli BL21 Condon Plus (DE3)-RIPL cells as as a fusion protein with bacterial thioredoxin A with the His tag at the amino terminus of the prodomain; Entamoeba histolytica [He 2010]

Purification:
- nickel affinity column chromatography; Entamoeba histolytica [He 2010]

Renaturation:
- maximal active enzyme is obtained by reducing the denatured thioredoxin A-CP4 fusion protein with 25 mM DTT at 37°C for 1 h followed by rapid dilution of the protein into ice-cold refolding buffer (100 mM Tris-HCl pH 8.5, 100 mM NaCl, 20% (v/v) glycerol, 250 mM arginine-HCl, 2 mM EDTA, pH 8, 10 mM GSH, 1 mM L-GSSG disodium salt); Entamoeba histolytica [He 2010]

Names used:
- CP4; Entamoeba histolytica [He 2010]
- cysteine proteinase 4; Entamoeba histolytica [He 2010]

References:
[He 2010] He, C.; Nora, G.P.; Schneider, E.L.; Kerr, I.D.; Hansell, E.; Hirata, K.; Gonzalez, D.; Sajid, M.; Boyd, S.E.; Hruz, P.; Cobo, E.R.; Le, C.; Liu, W.T.; Eckmann, L.; Dorrestein, P.C.; Houpt, E.R.; Brinen, L.S.; Craik, C.S.; Roush, W.R.; McKerrow, J.; Reed, S.L. A novel Entamoeba histolytica cysteine proteinase, EhCP4, is key for invasive amebiasis and a therapeutic target (2010), J. Biol. Chem., 285, 18516-18527.